A pathway curated in 1 organisms.

Members:
- Thiocyanate hydrolase subunit alpha (EC 3.5.5.8), 1 protein: thiocyanate + H2O + 2 H(+) = carbonyl sulfide + NH4(+)
- Thiocyanate hydrolase subunit beta (EC 3.5.5.8), 1 protein: thiocyanate + H2O + 2 H(+) = carbonyl sulfide + NH4(+)
- Thiocyanate hydrolase subunit gamma (EC 3.5.5.8), 1 protein: thiocyanate + H2O + 2 H(+) = carbonyl sulfide + NH4(+)

Pathway: thiocyanate degradation (organosulfur degradation).
